Relations of Homo sapiens PBX1 in Comparative Toxicogenomics Database, through Pathway Commons
This database curates links between chemicals and genes. Its gene-to-gene pairs are inferred by rule, often only because both genes are linked to the same chemical, so the cited papers may not show a direct effect.

PBX1 has its expression controlled by NOG [PMID 27188386]; TGFB1 [PMID 30165855].
PBX1 has its state changed by OGA.
PBX1 is affected by 17beta-estradiol [PMID 17404688, 30165855]; 4,4'-sulfonyldiphenol [PMID 31601247]; 5-aza-2'-deoxycytidine [PMID 21095227]; Aflatoxin B2 alpha [PMID 30157460]; Aroclor 1254 [PMID 16934159]; Copper [PMID 20971185]; Dasatinib [PMID 20579391]; N(alpha)-methyl-L-tryptophan [PMID 31054353]; Resveratrol [PMID 19167446]; S-(1,2-dichlorovinyl)-L-cysteine [PMID 33725128]; aflatoxin B1 [PMID 20106945, 27153756, 30157460]; all-trans-retinoic acid [PMID 21934132, 23830798]; antimonite [PMID 32076005]; atrazine [PMID 22378314]; benzo[a]pyrene [PMID 19770486, 20106945, 26001963]; benzo[a]pyrene diol epoxide I [PMID 19150397]; bisphenol A [PMID 20678512, 29097150, 29275510, 31601247]; butanal [PMID 26079696]; calcitriol [PMID 16002434]; cobalt dichloride [PMID 19376846, 24386269]; coumestrol [PMID 19167446]; crocidolite asbestos [PMID 25351596]; cyclosporin A [PMID 20106945]; dorsomorphin [PMID 27188386]; doxorubicin [PMID 29803840].
PBX1 is affected by enzyme inhibitor [PMID 23301498]; ethyl methanesulfonate [PMID 23649840]; fulvestrant [PMID 31601247]; geraniol [PMID 27683099]; hydrogen peroxide [PMID 34581912]; hydroquinone [PMID 31256213]; methyl methanesulfonate [PMID 23649840]; methylmercury chloride [PMID 28001369]; nickel atom [PMID 24768652, 25583101]; nickel sulfate [PMID 22714537]; niclosamide [PMID 36318118]; paracetamol [PMID 29067470, 33387578]; phenylmercury acetate [PMID 26272509, 27188386]; piroxicam [PMID 21858171]; progesterone [PMID 17404688]; silicon dioxide [PMID 25351596]; sodium arsenite [PMID 12760830, 22714537, 29301061]; sulforaphane [PMID 31838189]; sunitinib [PMID 31533062]; tert-butyl hydroperoxide [PMID 15336504]; testosterone [PMID 33359661]; valproic acid [PMID 22045034, 23179753, 23527032, 24935251, 28001369].